Ligand: petesicatib
Type: synthetic organic

Targets:
cathepsin S [Ctss] (inhibitor, inhibition; pIC50 9.5; mouse; PMID 28584258)
cathepsin S [CTSS] (inhibitor, inhibition, selective; pIC50 10.0; human; PMID 28584258)
cathepsin V [CTSV] (inhibitor, inhibition; pIC50 6.2; human; PMID 28584258)